Lipid-dihydrosterculate (cpd36403) in ModelSEED biochemistry

formula C19H35OR, charge 0; SMILES *C(=O)CCCCCCCC1CC1CCCCCCCC

Synonyms: a [phospholipid]-9,10-methyleneoctadecanoate; a [phospholipid]-dihydrosterculate; a [phospholipid]-dihydrosterculic acid

MetaCyc Lipid-dihydrosterculate

Formed in:
- S-Adenosyl-L-methionine + Oleoyl-groups <=> S-Adenosyl-homocysteine + H+ + Lipid-dihydrosterculate (rxn48180)
Consumed in:
- O2 + Donor-H2 + Lipid-dihydrosterculate <=> 2 H2O + Acceptor + Lipid-sterculate (rxn41799)